mupirocin biosynthesis

Organisms with evidence: Escherichia coli str. K-12 substr. MG1655, Homo sapiens, Saccharomyces cerevisiae, Brassica napus, Mycobacterium tuberculosis H37Rv
Source: MetaCyc
The source copy stores no step order; order and directions below are inferred from shared metabolites.

Identifier: PWY-8012
Synonyms: pseudomonic acid biosynthesis
Pathway class: Antibiotic Biosynthesis
Expected taxonomic range: Pseudomonas

Reactions in order:
1. (3S,4R,6E,8R,9S)-3,9-dihydroxy-4,8-dimethyldec-6-enoyl-[acp] + 2 malonyl-[acp] + NADPH + 3 H+ => (5R,7S,8R,10E,12R,13S)-5,7,13-trihydroxy-8,12-dimethyl-3-oxotetradec-10-enoyl-[acp] + 2 CO2 + 2 soluble [acyl-carrier protein] + NADP+ (EC 2.3.1.M61; RXN-19849)
   enzyme: 5,7,13-trihydroxy-8,12-dimethyl-3-oxotetradeca-8,10-dienoate synthase, encoded by mmpA (Q8RL76)
   follows step 17, 16
2. (5R,7S,8R,10E,12R,13S)-5,7,13-trihydroxy-8,12-dimethyl-3-oxotetradec-10-enoyl-[acp] + oxygen + NADPH + H+ => (5S,6S,7R,8R,10E,12R,13S)-5,6,7,13-tetrahydroxy-8,12-dimethyl-3-oxotetradec-10-enoyl-[acp] + H2O + NADP+ (EC 1.14.13.M68; RXN-19857)
   enzyme: (5R,7S,8R,10E,12R,13S)-5,7,13-trihydroxy-8,12-dimethyl-3-oxotetradec-10-enoyl-[acp] 6-monooxygenase, encoded by mupA (Q9AH80); cofactors: FMN
3. a malonyl-[acp] + H+ => an acetyl-[acp] + CO2 (EC 4.1.1.M15; MALONYL-ACPDECARBOX-RXN)
   enzyme: malonyl-ACP decarboxylase [Escherichia coli], encoded by fabB (b2323); located in cytosol
   enzyme: malonyl-[acp] decarboxylase, encoded by mupG (Q8RL64)
   follows step 16
4. (5S,6S,7R,8R,10E,12R,13S)-5,6,7,13-tetrahydroxy-8,12-dimethyl-3-oxotetradec-10-enoyl-[acp] + an acetyl-[acp] + H2O => (5S,6S,7R,8R,10E,12R,13S)-3-(carboxymethyl)-3,5,6,7,13-pentahydroxy-8,12-dimethyltetradec-10-enoyl-[acp] + a soluble [acyl-carrier protein] + H+ (EC 2.3.1.M62; RXN-19850)
   enzyme: 5,6,7,13-tetrahydroxy-8,12-dimethyl-3-oxotetradec-10-enoyl-[acp] 3-acetyltransferase, encoded by mupH (Q8RL63)
   follows step 2
5. (5S,6S,7R,8R,10E,12R,13S)-3-(carboxymethyl)-3,5,6,7,13-pentahydroxy-8,12-dimethyltetradec-10-enoyl-[acp] => (2Z,5S,6S,7R,8R,10E,12R,13S)-3-(carboxymethyl)-5,6,7,13-tetrahydroxy-8,12-dimethyltetradeca-2,10-dienoyl-[acp] + H2O (EC 4.2.1.M23; RXN-19851)
   enzyme: 3-(carboxymethyl)-3,5,6,7,13-pentahydroxy-8,12-dimethyltetradec-10-enoyl-[acp] dehydratase, encoded by mupJ (Q8RL62)
6. (2Z,5S,6S,7R,8R,10E,12R,13S)-3-(carboxymethyl)-5,6,7,13-tetrahydroxy-8,12-dimethyltetradeca-2,10-dienoyl-[acp] + H+ => (2E,5S,6S,7R,8R,10E,12R,13S)-5,6,7,13-tetrahydroxy-3,8,12-trimethyltetradeca-2,10-dienoyl-[acp] + CO2 (EC 4.1.1.M16; RXN-19852)
   enzyme: 3-(carboxymethyl)-5,6,7,13-tetrahydroxy-8,12-dimethyltetradeca-2,10-dienoyl-[acp] decarboxylase, encoded by mupK (Q8RL61)
7. (2E,5S,6S,7R,8R,10E,12R,13S)-5,6,7,13-tetrahydroxy-3,8,12-trimethyltetradeca-2,10-dienoyl-[acp] + oxygen + NADPH + H+ => (2E,5S,6S,7R,8R)-5,6,7-trihydroxy-9-{3-[(2S,3S)-3-hydroxybutan-2-yl]oxiran-2-yl}-3,8-dimethylnon-2-enoyl-[acp] + H2O + NADP+ (EC 1.14.13.M69; RXN-19858)
   enzyme: 5,6,7,13-tetrahydroxy-3,8,12-trimethyltetradeca-2,10-dienoyl-[acp] epoxidase, encoded by mmpE (Q8RL60)
8. (2E,5S,6S,7R,8R)-5,6,7-trihydroxy-9-{3-[(2S,3S)-3-hydroxybutan-2-yl]oxiran-2-yl}-3,8-dimethylnon-2-enoyl-[acp] + oxygen => (2E)-3-methyl-4-[(2S,3R,4S,5R)-3,4,5-trihydroxy-5-({3-[(2S,3S)-3-hydroxybutan-2-yl]oxiran-2-yl}methyl)oxan-2-yl]but-2-enoyl-[acp] + H2O (EC 1.13.12.M4; RXN-19859)
   enzyme: 5,6,7-trihydroxy-9-{3-[(2S,3S)-3-hydroxybutan-2-yl]oxiran-2-yl}-3,8-dimethylnon-2-enoyl-[acp] cyclase, encoded by mupW (Q8RL46)
9. 3-hydroxypropanoyl-[acp] + 3 malonyl-[acp] + 6 NADPH + 9 H+ => 9-hydroxynonanoyl-[acp] + 3 CO2 + 3 soluble [acyl-carrier protein] + 6 NADP+ + 3 H2O (EC 2.3.1.M63; RXN-19853)
   enzyme: 9-hydroxynonanoate synthase, encoded by mmpB (Q8RL74)
   follows step 16
10. (2E)-3-methyl-4-[(2S,3R,4S,5R)-3,4,5-trihydroxy-5-({3-[(2S,3S)-3-hydroxybutan-2-yl]oxiran-2-yl}methyl)oxan-2-yl]but-2-enoyl-[acp] + 9-hydroxynonanoyl-[acp] + H2O => pseudomonate B + 2 soluble [acyl-carrier protein] + H+ (EC 2.3.1.M63; RXN-19860)
   enzyme: pseudomonic acid B synthase, encoded by mmpB (Q8RL74)
   follows step 8
11. (2E,5S,6S,7R,8R,10E,12R,13S)-5,6,7,13-tetrahydroxy-3,8,12-trimethyltetradeca-2,10-dienoyl-[acp] + oxygen => (2E)-3-methyl-4-[(2S,3R,4S,5R)-3,4,5-trihydroxy-5-[(2E,4R,5S)-5-hydroxy-4-methylhex-2-en-1-yl]oxan-2-yl]but-2-enoyl-[acp] + H2O (EC 1.13.12.M4; RXN-19865)
   enzyme: 5,6,7,13-tetrahydroxy-3,8,12-trimethyltetradeca-2,10-dienoyl-[acp] cyclase, encoded by mupW (Q8RL46)
   follows step 6
12. (2E)-3-methyl-4-[(2S,3R,4S,5R)-3,4,5-trihydroxy-5-[(2E,4R,5S)-5-hydroxy-4-methylhex-2-en-1-yl]oxan-2-yl]but-2-enoyl-[acp] + 9-hydroxynonanoyl-[acp] + H2O => deoxypseudomonate B + 2 soluble [acyl-carrier protein] + H+ (EC 2.3.1.M63; RXN-19866)
   enzyme: deoxypseudomonic acid B synthase, encoded by mmpB (Q8RL74)
   follows step 9
13. ATP + deoxypseudomonate B + a soluble [acyl-carrier protein] => AMP + diphosphate + deoxypseudomonic acid B-[mAcpE] (EC 6.3.2.M13; RXN-19873)
   enzyme: deoxypseudomonic acid B---[acyl carrier protein] ligase, encoded by mupU (Q8RL48)
   follows step 17, 1, 4, 9, 10, 20, 15
14. deoxypseudomonic acid B-[mAcpE] + oxygen + 2 reduced ferredoxin [iron-sulfur] cluster + 2 H+ => deoxymupirocin P-[acp] + 2 H2O + 2 oxidized ferredoxin [iron-sulfur] cluster (EC 1.14.15.M8; RXN-19867)
   enzyme: deoxypseudomonic acid B-[mAcpE] oxidase, encoded by mupO (Q8RL56)
15. deoxymupirocin P-[acp] + H2O => deoxymupirocin P + a soluble [acyl-carrier protein] + H+ (EC 3.1.2.M5; RXN-19869)
   enzyme: deoxymupirocin P-[acp] thioesterase, encoded by mupV (Q8RL47)
16. malonyl-CoA + a soluble [acyl-carrier protein] => coenzyme A + a malonyl-[acp] (EC 2.3.1.39; MALONYL-COA-ACP-TRANSACYL-RXN)
   enzyme: malonyl CoA-acyl carrier protein transacylase [Homo sapiens], encoded by MCAT (Q8IVS2); located in mitochondrion, membrane
   enzyme: malonyl CoA-acyl carrier protein transacylase, mitochondrial [Saccharomyces cerevisiae], encoded by MCT1 (YOR221C)
   enzyme: [acyl-carrier protein] S-malonyltransferase, gene not recorded
   enzyme: malonyl-CoA:ACP transacylase, gene not recorded
   enzyme: [acyl-carrier-protein] S-malonyltransferase [Escherichia coli], encoded by fabD (b1092); inhibited by coenzyme A (competitive), p-chloromercuribenzoate, a malonyl-[acp] (competitive), iodoacetamide, acetyl-CoA (competitive), N-ethylmaleimide; located in cytosol
   enzyme: [acyl-carrier-protein] S-malonyltransferase, encoded by mmpC (Q8RL73)
   enzyme: [acyl-carrier-protein] S-malonyltransferase [Brassica napus], encoded by Fab D
   enzyme: [acyl-carrier-protein] S-malonyltransferase [Mycobacterium tuberculosis], encoded by fabD
   follows step 17, 1, 4, 9, 10, 20, 12
17. 2 S-adenosyl-L-methionine + a soluble holo-[acyl-carrier protein] + an acetyl-[acp] + 4 malonyl-[acp] + 5 NADPH + 7 H+ => (3S,4R,6E,8R,9S)-3,9-dihydroxy-4,8-dimethyldec-6-enoyl-[acp] + 4 CO2 + 2 S-adenosyl-L-homocysteine + 5 NADP+ + 2 H2O + 5 soluble [acyl-carrier protein] (EC 2.3.1.M60; RXN-19848)
   enzyme: 3,9-dihydroxy-4,8-dimethyldeca-4,6-dienoate synthase, encoded by mmpD (Q8RL72)
   follows step 3
18. ATP + pseudomonate B + a soluble [acyl-carrier protein] => AMP + diphosphate + pseudomonic acid B-[mAcpE] (EC 6.3.2.M13; RXN-19872)
   enzyme: pseudomonic acid B---[acyl carrier protein] ligase, encoded by mupU (Q8RL48)
   follows step 1, 4, 9, 10, 20, 12, 15
19. pseudomonic acid B-[mAcpE] + oxygen + 2 reduced ferredoxin [iron-sulfur] cluster + 2 H+ => mupirocin P-[acp] + 2 H2O + 2 oxidized ferredoxin [iron-sulfur] cluster (EC 1.14.15.M8; RXN-19863)
   enzyme: pseudomonic acid B-[mAcpE] oxidase, encoded by mupO (Q8RL56)
20. mupirocin P-[acp] + H2O => mupirocin P + a soluble [acyl-carrier protein] + H+ (EC 3.1.2.M5; RXN-19864)
   enzyme: mupirocin P-[acp] thioesterase, encoded by mupV (Q8RL47)
21. mupirocin P => mupirocin C1 + H2O (EC 4.2.1.M24; RXN-19862)
   enzyme: mupirocin P dehydratase, encoded by mupP (Q8RL55)
22. mupirocin C1 + NADPH + H+ => mupirocin F1 + NADP+ (EC 1.1.1.M50; RXN-19874)
   enzyme: mupirocin C1 dehydrogenase, encoded by mupC (Q8RL71)
23. mupirocin F1 + NADPH + H+ => pseudomonate A + NADP+ (EC 1.1.1.M51; RXN-19861)
   enzyme: mupirocin F1 7-reductase, encoded by mupF (Q8RL66)
24. deoxymupirocin P => deoxymupirocin C + H2O (EC 4.2.1.M24; RXN-19875)
   enzyme: deoxymupirocin P dehydratase, encoded by mupP (Q8RL55)
   follows step 15
25. deoxymupirocin C + NADPH + H+ => deoxymupirocin F + NADP+ (EC 1.1.1.M50; RXN-19870)
   enzyme: deoxymupirocin C dehydrogenase, encoded by mupC (Q8RL71)
26. deoxymupirocin F + NADPH + H+ => pseudomonate C + NADP+ (EC 1.1.1.M51; RXN-19871)
   enzyme: deoxymupirocin F 7-reductase, encoded by mupF (Q8RL66)

Genes (22): mmpA, mupA, fabB, mupG, mupH, mupJ, mupK, mmpE, mupW, mmpB, mupU, mupO, mupV, MCAT, MCT1, fabD, mmpC, Fab D, mmpD, mupP, mupC, mupF
